# lysozyme-related protein Hpa2
KEGG ortholog K18377
Symbol: hpa2

Modules
  Xanthomonas spp. pathogenicity signature, T3SS and effectors (M00660)

Functional classification
  KEGG Orthology (KO) > Brite Hierarchies > Protein families: signaling and cellular processes > Secretion system
  Secretion system > Type III secretion system > Type III secretion related proteins

References
  Li YR et al. Hpa2 required by HrpF to translocate Xanthomonas oryzae transcriptional activator-like effectors into rice for pathogenicity. Appl Environ Microbiol 77:3809-18 (2011) doi:10.1128/AEM.02849-10
